Transient Receptor Potential (TRP) and Cch1-Yam8 Channels Play Key Roles in the Regulation of Cytoplasmic Ca2+ in Fission Yeast
Transient Receptor Potential (TRP) and Cch1-Yam8 Channels Play Key Roles in the Regulation of Cytoplasmic Ca2+ in Fission Yeast. Yan Ma, et al. PLoS One. 2011;6(7):e22421. PMC3139647, F8

The cell wall damaging agents (e.g. NaCl, KCl, MgCl2) activate the cell wall integrity MAPK Pmk1, then the activated Pmk1 phosphorylates Cch1, resulting in the opening of the Cch1-Yam8 channel and in Ca2+ influx. In the absence of FK506, the increase in the cytoplasmic Ca2+ level activates calcineurin, which in turn dephosphorylates Cch1, resulting in the closing of the channel. In the presence of FK506, calcineurin is inhibited, thus resulting in the persistent opening of the Cch1-Yam8 channels. Trp1322 and Pkd2 directly regulates calcium influx, and also may crosstalk with other components of the Pmk1 MAPK pathway upstream of Pek1, thus indirectly affecting the Cch1-Yam8 complex upon NaCl plus FK506 stimulation.
